# cinnamyl-alcohol:NADP+ oxidoreductase
KEGG reaction R06570

[Equation]
5-Hydroxyconiferaldehyde + NADPH + H+ <=> 5-Hydroxyconiferyl alcohol + NADP+

[Compounds]
  NADPH (C00005, C21H30N7O17P3)
  NADP+ (C00006, C21H29N7O17P3)
  H+ (C00080, H)
  5-Hydroxyconiferaldehyde (C12204, C10H10O4)
  5-Hydroxyconiferyl alcohol (C12205, C10H12O4)

[Substrate-product pairs]
  NADPH / NADP+ (RC00001)
  5-Hydroxyconiferaldehyde / 5-Hydroxyconiferyl alcohol (RC00649)

[Pathways]
  Phenylpropanoid biosynthesis (map00940)
  Biosynthesis of secondary metabolites (map01110)

[Enzymes]
  cinnamyl-alcohol dehydrogenase (EC 1.1.1.195)

[Orthologs]
  cinnamyl-alcohol dehydrogenase (CAD, K00083): Arabidopsis CAD1, CAD2, CAD3, ATCAD4, CAD5, CAD6, ELI3-1, ELI3-2, CAD9
  cinnamyl-alcohol dehydrogenase (K22395): Arabidopsis AT1G30760, MEE23

[Comment]
  cinnamyl alcohol dehydrogenase
